Ccna2: innate immunity interactions
Curated in InnateDB. Organism: Mus musculus.

- Complex of 291 interactors (physical association; G3bp1 rna, Mug1 rna, Sepsecs rna, Kif24 rna, Rtn3 rna, Tmem210 rna, Bpifb5 rna, Bcas1 rna, Mamld1 rna, 4933411K16Rik rna, Mfge8 rna, Tead3 rna, Cope rna, P4htm rna, Dnttip1 rna, Rab11fip2 rna, Dnajc10 rna, Src rna, Fbxo28 rna, Fstl4 rna, Mrpl15 rna, Zc3h10 rna, Mob3b rna, Mt4 rna, Bdkrb1 rna, Hmox1 rna, 6030452D12Rik rna, Ubr3 rna, Ikbke rna, Ctnna1 rna, Dcaf7 rna, Kndc1 rna, Camk1g rna, Dcaf5 rna, Hira rna, Ranbp2 rna, Kpnb1 rna, Mink1 rna, BC025446 rna, 1700019G17Rik rna, Ddx17 rna, Taar9 rna, Pgf rna, Mapk8ip2 rna, Rps2 rna, Slc25a4 rna, Chid1 rna, Slc25a1 rna, Pycrl rna, Tmprss3 rna, Gm6460 rna, Draxin rna, Tnxb rna, Fus rna, Rangap1 rna, Stk17b rna, Gtpbp6 rna, Fgfr4 rna, Miox rna, 2310061C15Rik rna, Tnrc6c rna, Nlrc5 rna, Epn1 rna, Dlst rna, Neu1 rna, Asb13 rna, Rere rna, Luc7l2 rna, Srsf1 rna, Ccnc rna, Ebf4 rna, Chd4 rna, Mknk2 rna, Hadh rna, Scarf2 rna, 2310036O22Rik rna, Acsf2 rna, Cxcr4 rna, Ddi2 rna, Mtch2 rna, Zfp692 rna, Ifngr2 rna, March6 rna, Rundc3a rna, Snhg3 rna, Kpna2 rna, Sox15 rna, BC005537 rna, Hdac10 rna, Pcsk7 rna, Npm3 rna, Pfkl rna, Gabarap rna, Serpina10 rna, Ddx51 rna, Sdk2 rna, Csnk1g2 rna, Pi4ka rna, Rnf115 rna, Sumo3 rna, Gnpat rna, Masp2 rna, Tbrg4 rna, Vamp2 rna, Sdf2l1 rna, Alg9 rna, Cth rna, Parvg rna, Tssk5 rna, Sh3rf1 rna, Zranb2 rna, Sec24c rna, Recql5 rna, Psmd6 rna, Parl rna, Rsl24d1 rna, Rnf5 rna, Mdn1 rna, Rab4b rna, Rexo1 rna, Thumpd3 rna, Atp13a2 rna, Pou2af1 rna, Timm23 rna, Chd3 rna, Tmbim6 rna, Ifrd2 rna, Srsf5 rna, Gnas rna, Smg5 rna, Hnrnpab rna, Mal rna, Pex19 rna, Srpr rna, Rnf4 rna, Olfr1163 rna, Traf2 rna, Bap1 rna, Aspa rna, Shisa5 rna, Acaca rna, Ddx50 rna, Olfr684 rna, Rbx1 rna, Coq6 rna, Dtnb rna, Eif4g1 rna, Morc2a rna, Opn5 rna, Anapc2 rna, Lrrc33 rna, Rabggtb rna, Pdia6 rna, Tcf3 rna, Glt8d1 rna, Wdr61 rna, Inhbb rna, Adnp2 rna, Ilf3 rna, Ubp1 rna, Ranbp3 rna, R3hdm1 rna, Mcm7 rna, Xrn2 rna, Hiat1 rna, Mcm4 rna, Pa2g4 rna, P2rx4 rna, Dand5 rna, Slc29a1 rna, Elovl1 rna, Ccna2 rna, Rbm38 rna, Dtymk rna, Appbp2 rna, ORF61 rna, Mef2d rna, Mkrn1 rna, Tkt rna, Ddx49 rna, Dgkz rna, Amy1 rna, Nat10 rna, Ankzf1 rna, Cabin1 rna, Ptp4a2 rna, Lactb2 rna, Pml rna, Imp3 rna, Polr2d rna, Bst2 rna, Emd rna, 2010204K13Rik rna, D4Wsu53e rna, Lrrc71 rna, Rcl1 rna, Arhgap23 rna, Ahcy rna, Bhlhe40 rna, Cyb5r1 rna, Bag3 rna, Ivns1abp rna, Lphn1 rna, Ak2 rna, Spcs3 rna, Tug1 rna, Nedd8 rna, B4galt1 rna, Pitpnm2 rna, 2410001C21Rik rna, Actc1 rna, Rasal1 rna, Rnf123 rna, TDPOZ1 rna, 1300001I01Rik rna, Xrcc6bp1 rna, Rer1 rna, Cyb5b rna, Pcnp rna, Stmn1 rna, Nup62 rna, Gna11 rna, Ncapd2 rna, Dpp7 rna, Vipas39 rna, Arfgap1 rna, Cd72 rna, Mll2 rna, Klhdc2 rna, Mll3 rna, Rmnd1 rna, 2810008D09Rik rna, Wdr77 rna, Slc35c2 rna, Tlk2 rna, Pdcd6 rna, Irf3 rna, Rgl2 rna, Rrnad1 rna, Clk1 rna, BC005624 rna, Zcchc17 rna, Fermt3 rna, Dync1li1 rna, Ing4 rna, Ace rna, Mettl22 rna, Tef rna, Dnaja3 rna, Pafah1b3 rna, Pdcd11 rna, Atp2a1 rna, Sall1 rna, Ctsa rna, Atg4d rna, Rbm6 rna, Slc25a12 rna, Psmb7 rna, Dctn2 rna, Ino80 rna, Chtop rna, Fbxl3 rna, Bmi1 rna, Csnk1d rna, Arl1 rna, Clcn4-2 rna, Tuba3a rna, Oxct1 rna, Trim25 rna, Tbc1d23 rna, Pnp rna, Mbtd1 rna, Trim11 rna, Akt3 rna, Kif1c rna, Prpsap1 rna, Smap2 rna, Larp1 rna, Olfr456 rna, Supt4h1 rna, Spata2 rna, Uhrf1bp1l rna, Sae1 rna). rna immunoprecipitation, B cell, spleen, PMID 23553835